Organism: Vibrio atlanticus (strain LGP32) (Vibrio splendidus (strain Mel32))

Member: Phosphomethylpyrimidine synthase, gene thiC (VS_3098), UniProt B7VMV7, EC 4.1.99.17
  5-amino-1-(5-phospho-beta-D-ribosyl)imidazole + S-adenosyl-L-methionine = 4-amino-2-methyl-5-(phosphooxymethyl)pyrimidine + CO + 5'-deoxyadenosine + formate + L-methionine + 3 H(+) [RHEA:24840]
  Cofactors: [4Fe-4S] cluster
  Evidence for the pathway: by sequence model
Member: Thiazole synthase, gene thiG (VS_3094), UniProt B7VMV3, EC 2.8.1.10
  [ThiS sulfur-carrier protein]-C-terminal-Gly-aminoethanethioate + 2-iminoacetate + 1-deoxy-D-xylulose 5-phosphate = [ThiS sulfur-carrier protein]-C-terminal Gly-Gly + 2-[(2R,5Z)-2-carboxy-4-methylthiazol-5(2H)-ylidene]ethyl phosphate + 2 H2O + H(+) [RHEA:26297]
  Location: Cytoplasm
  Function: Catalyzes the rearrangement of 1-deoxy-D-xylulose 5-phosphate (DXP) to produce the thiazole phosphate moiety of thiamine. Sulfur is provided by the thiocarboxylate moiety of the carrier protein ThiS. In vitro, sulfur can be provided by H(2)S.
  Evidence for the pathway: by sequence model
Member: tRNA sulfurtransferase, gene thiI (VS_2401), UniProt B7VJ96, EC 2.8.1.4
  [ThiI sulfur-carrier protein]-S-sulfanyl-L-cysteine + a uridine in tRNA + 2 reduced [2Fe-2S]-[ferredoxin] + ATP + H(+) = [ThiI sulfur-carrier protein]-L-cysteine + a 4-thiouridine in tRNA + 2 oxidized [2Fe-2S]-[ferredoxin] + AMP + diphosphate [RHEA:24176]
  [ThiS sulfur-carrier protein]-C-terminal Gly-Gly-AMP + S-sulfanyl-L-cysteinyl-[cysteine desulfurase] + AH2 = [ThiS sulfur-carrier protein]-C-terminal-Gly-aminoethanethioate + L-cysteinyl-[cysteine desulfurase] + A + AMP + 2 H(+) [RHEA:43340]
  Location: Cytoplasm
  Evidence for the pathway: by sequence model

Sub-pathway: 4-methyl-5-(2-phosphoethyl)-thiazole from 5-(2-hydroxyethyl)-4-methylthiazole
Step 1 of 1: Hydroxyethylthiazole kinase, gene thiM (VS_II1085), UniProt B7VS66, EC 2.7.1.50
  5-(2-hydroxyethyl)-4-methylthiazole + ATP = 4-methyl-5-(2-phosphooxyethyl)-thiazole + ADP + H(+) [RHEA:24212]
  Cofactors: Mg(2+)
  Function: Catalyzes the phosphorylation of the hydroxyl group of 4-methyl-5-beta-hydroxyethylthiazole (THZ).
  Evidence for the pathway: by sequence model

Pathway: thiamine diphosphate biosynthesis (cofactor biosynthesis) in Vibrio atlanticus (strain LGP32) (Vibrio splendidus (strain Mel32)).
